Organism: Bacillus subtilis 168
Source: SubtiWiki functional category

Genes and their functions:
- cpaA (BSU_11640): export of potassium ions
   product: K+/H+ antiporter
   effectors: binds c-di-AMP, which likely activates export activity [PMID 31061098]
   localization: cell membrane (according to UniProt)
- khtS (BSU_09870): control of potassium ion efflux
   product: modulator of khtU activity
   localization: cell membrane (peripheral, cytoplasmic side) [PMID 14987767]
- khtT (BSU_09860): potassium ion efflux
   product: K+/H+ antiporter for K+ efflux
   effectors: binds c-di-AMP, which activates export activity [PMID 33790011, 31061098]
   localization: cell membrane (peripheral) (according to UniProt)
- khtU (BSU_09850): potassium ion efflux
   product: K+/H+ antiporter for K+ efflux
   effectors: potassium export is stimulated by binding of c-di-AMP to khtT [PMID 33790011]
   localization: cell membrane, integral membrane protein (according to UniProt)
- kimA (BSU_04320): potassium uptake
   product: high-affinity K+/H+ symporter
   reaction: K+/H+ symport [PMID 32005818, 28420751]
   effectors: activity is inhibited upon binding of c-di-AMP [PMID 37344476, 31061098]; c-di-AMP binds to the C-terminal cytoplasmic domain of KimA [PMID 37344476]
   kinetics: KM: 215 µM [PMID 32005818]; Vmax 245 nmol min−1 mg−1 [PMID 32005818]
   localization: cell membrane [PMID 30452022]
- ktrA (BSU_31090): potassium uptake
   product: high affinity potassium channel ktrA-ktrB, peripheric membrane component
   reaction: high-affinity uptake of K+ (in complex with ktrB)
   cofactors: Mg2+ (cofactor in the nucleotide-dependent activation of ktrA-ktrB by binding at the intra-dimer ktrA interface site) [PMID 31868587]; Na+, binds at the ATP-ktrA intra-dimer interface, stabilizes the ATP-bound ktrA-ktrB complex and enhances K+ flux activity [PMID 38719864]
   effectors: binds ADP and ATP [PMID 26771197]; activity is inhibited upon binding of c-di-AMP [PMID 30753894, 31061098]; Na+ binding at the ATP-ktrA intra-dimer interface stabilizes the ATP-bound ktrA-ktrB complex and enhances K+ flux activity [PMID 38719864]
   kinetics: the ktrA-ktrB channel has a high affinity for potassium, this is determined by ktrB [PMID 30753894]
   localization: peripheral membrane protein [PMID 12562800]
- ktrB (BSU_31100): potassium uptake
   product: high affinity potassium channel ktrA-ktrB, integral membrane subunit
   reaction: uptake of potassium
   kinetics: the ktrA-ktrB channel has a high affinity for potassium,this is determined by ktrB [PMID 30753894]
- ktrC (BSU_14510): potassium uptake
   product: glutamate-controlled potassium channel ktrC-ktrD, peripheric membrane component
   effectors: binds ADP and ATP [PMID 30753894]; the protein binds c-di-AMP, KD = 30 nM, this results in inhibition of potassium uptake [PMID 30753894]; the affinity of ktrC-ktrD for potassium is strongly increased in the presence of glutamate [PMID 32253343]
   kinetics: the ktrC-KtrD channel has a low affinity for potassium, this is determined by ktrD [PMID 30753894]; the affinity of ktrC-ktrD for potassium is strongly increased in the presence of glutamate (from 0.278 mM to 0.17 mM) [PMID 32253343]
   localization: peripheral membrane protein [PMID 12562800]
- ktrD (BSU_13500): potassium uptake
   product: glutamate-controlled potassium channel ktrC-ktrD, integral membrane subunit
   reaction: uptake of potassium
   effectors: the affinity of ktrC-ktrD for potassium is strongly increased in the presence of glutamate [PMID 32253343]
   kinetics: the ktrC-KtrD channel has a low affinity for potassium,this is determined by KtrD [PMID 30753894]; the affinity of ktrC-ktrD for potassium is strongly increased in the presence of glutamate (the KD for potassium is decreased from 0.278 mM to 0.017 mM) [PMID 32253343]
   localization: integral membrane protein [PMID 12562800]
- yugO (BSU_31322): potassium exporter
   product: potassium channel protein
   localization: inner spore membrane [PMID 26731423]

This is the category Potassium uptake/ export

Parent categories: Cellular processes > Homeostasis > Metal ion homeostasis (K, Na, Ca, Mg)
